Caffeine
Oryctolagus cuniculus, Comparative Toxicogenomics Database, MeSH D002110

Caffeine analog binds to protein:
- ADORA2A (PMID 10214707)

Interactions in context:
- CYP1A1 protein results in increased hydroxylation of Caffeine (PMID 15012901)
- Adenosine Monophosphate inhibits the reaction [Caffeine inhibits the reaction [[PYGM protein results in increased reduction of sodium arsenate] which results in increased chemical synthesis of arsenite]] (PMID 17693424)
- Caffeine inhibits the reaction [[PYGM protein results in increased reduction of sodium arsenate] which results in increased chemical synthesis of arsenite] (PMID 17693424)
- [Glucose co-treated with Adenosine Monophosphate] promotes the reaction [Caffeine inhibits the reaction [[PYGM protein results in increased reduction of sodium arsenate] which results in increased chemical synthesis of arsenite]] (PMID 17693424)
- Glucose promotes the reaction [Caffeine inhibits the reaction [[PYGM protein results in increased reduction of sodium arsenate] which results in increased chemical synthesis of arsenite]] (PMID 17693424)
- RYR1 protein mutant form results in decreased susceptibility to Caffeine (PMID 11695996)
- RYR1 protein mutant form results in increased susceptibility to Caffeine (PMID 11695996)
